Pathway figure: Hyperlipidemia: A New Therapeutic Target for Diabetic Neuropathy
Paper: Hyperlipidemia: A New Therapeutic Target for Diabetic Neuropathy. Andrea M. Vincent, et al. J Peripher Nerv Syst. ;14(4):257-267. PMC4239691, Fig. 4
Text mining of the figure suggests these Homo sapiens genes: NCF4, NOX1, RAC1, NOX5, NCF1, NOX3, DUOX2, NCF2, DUOX1, CYBA, NOX4, CYBB

Caption: LOX-1 on both vascular endothelial cells and DRG neurons will bind oxLDL. Subsequently, the oxLDL may be endocytosed or transcytosed. Receptor binding initiates a signaling pathway leading to the activation of NAD(P)H oxidase and also may alter mitochondrial generation of reactive oxygen species. Glucose independently affects these same cellular targets.
